RHEA:38251: hexadecan-1-ol + octadecanoyl-CoA = hexadecyl octadecanoate + CoA

Left side:
- hexadecan-1-ol: CHEBI:16125; formula C16H34O, charge 0; SMILES CCCCCCCCCCCCCCCCO
- octadecanoyl-CoA [stearoyl-CoA(4−)]: CHEBI:57394; formula C39H66N7O17P3S, charge -4; SMILES CCCCCCCCCCCCCCCCCC(=O)SCCNC(=O)CCNC(=O)[C@H](O)C(C)(C)COP(=O)([O-])OP(=O)([O-])OC[C@H]1O[C@@H](n2cnc3c(N)ncnc32)[C@H](O)[C@@H]1OP(=O)([O-])[O-]
Right side:
- hexadecyl octadecanoate [palmityl stearate]: CHEBI:75631; formula C34H68O2, charge 0; SMILES CCCCCCCCCCCCCCCCCC(=O)OCCCCCCCCCCCCCCCC
- CoA [coenzyme A(4−)]: CHEBI:57287; formula C21H32N7O16P3S, charge -4; SMILES CC(C)(COP(=O)([O-])OP(=O)([O-])OC[C@H]1O[C@@H](n2cnc3c(N)ncnc32)[C@H](O)[C@@H]1OP(=O)([O-])[O-])[C@@H](O)C(=O)NCCC(=O)NCCS
Reaction SMILES (left to right): CCCCCCCCCCCCCCCCO.CCCCCCCCCCCCCCCCCC(=O)SCCNC(=O)CCNC(=O)[C@H](O)C(C)(C)COP(=O)([O-])OP(=O)([O-])OC[C@H]1O[C@@H](N2C=NC3=C2N=CN=C3N)[C@H](O)[C@@H]1OP(=O)([O-])[O-]>>CCCCCCCCCCCCCCCCCC(=O)OCCCCCCCCCCCCCCCC.CC(C)(COP(=O)([O-])OP(=O)([O-])OC[C@H]1O[C@@H](N2C=NC3=C2N=CN=C3N)[C@H](O)[C@@H]1OP(=O)([O-])[O-])[C@@H](O)C(=O)NCCC(=O)NCCS
Status: approved, chemically balanced.
Gene Ontology function: GO:0047196 long-chain-alcohol O-fatty-acyltransferase activity
Specific form of: a long chain fatty alcohol + a fatty acyl-CoA = a long-chain alcohol wax ester + CoA (RHEA:38443)

Enzymes curated in Swiss-Prot (5 proteins, 3 organisms):
- Homo sapiens (Human): AWAT1, Acyl-CoA wax alcohol acyltransferase 1 (Q58HT5; physiological direction left-to-right; experimental; PMID:15671038); AWAT2, Acyl-CoA wax alcohol acyltransferase 2 (Q6E213; physiological direction left-to-right; experimental; PMID:15671038)
- Mycobacterium tuberculosis (strain ATCC 25618 / H37Rv): papA5, Phthiocerol/phthiodiolone dimycocerosyl transferase (P9WIN5; physiological direction left-to-right; experimental; PMID:15070765)
- Mus musculus (Mouse): Awat1, Acyl-CoA wax alcohol acyltransferase 1 (A2ADU9; physiological direction left-to-right; by similarity); Awat2, Acyl-CoA wax alcohol acyltransferase 2 (Q6E1M8; physiological direction left-to-right; by similarity)

Literature: PMID:15070765, PMID:15671038
